Organism: Homo sapiens

Regulation collected from pathway and interaction resources:
[this gene product] ([this gene product]) activates [this gene product] [PhosphoSite, SIGNOR, dbPTM, iPTMnet; PMID 21986944]
AR (Androgen receptor) induces transcription of [this gene product] [ExTRI, NTNU.Curated; PMID 16140973]
FOXP3 (Forkhead box protein P3) regulates transcription of [this gene product] [HTRIdb; PMID 20554955]
Phosphorylation at Thr157 by [this gene product] [PhosphoSite, SIGNOR; PMID 21986944]
Phosphorylation at Tyr159 by [this gene product] [PhosphoSite, SIGNOR; PMID 21986944]

Intercellular roles and location: intracellular, receptor

Target: MAK
Identifier: P20794
Protein name: Serine/threonine-protein kinase MAK